MetaCyc pathway: sinapate ester biosynthesis

9 reactions in ModelSEED biochemistry, ordered through shared intermediates.

1. rxn01714 | Sinapoylcholine sinapohydrolase | H2O + Sinapine => H+ + Choline + Sinapate | EC 3.1.1.49; dG'0 -4.6 +/- 0.5 kcal/mol (eQuilibrator)
2. rxn01713 | UDPglucose:sinapate D-glucosyltransferase | UDP-glucose + Sinapate <=> UDP + 1-O-Sinapoyl-beta-D-glucose | EC 2.4.1.120, 2.4.1.126; dG'0 0.9 +/- 0.0 kcal/mol (openTECR)
3. rxn00046 | 1-O-sinapoyl-beta-D-glucose:1-O-sinapoyl-beta-D-glucose 1-O-sinapoyltransferase | 2 1-O-Sinapoyl-beta-D-glucose <=> D-Glucose + 1,2-Bis-O-sinapoyl-beta-D-glucoside | EC 2.3.1.103
4. rxn43907 | unnamed reaction | D-Glucose => Choline + 1-O-Sinapoyl-beta-D-glucose | EC 2.3.1.91
5. rxn02382 | 1-O-Sinapoyl-beta-D-glucose:(S)-malate O-sinapoyltransferase | L-Malate + 1-O-Sinapoyl-beta-D-glucose <=> D-Glucose + Sinapoyl malate | EC 2.3.1.92
6. rxn15399 | 1-O-Sinapoyl-beta-D-glucose:(S)-malate O-sinapoyltransferase | L-Malate + 1-O-Sinapoyl-beta-D-glucose <=> beta-D-Glucose + Sinapoyl malate | EC 2.3.1.92
7. rxn15389 | 1-O-(4-Hydroxy-3,5-dimethoxycinnamoyl)-beta-D-glucose:choline 1-O-(4-Hydroxy-3,5-dimethoxycinnamoyl)transferase | beta-D-Glucose + Sinapine <=> Choline + 1-O-Sinapoyl-beta-D-glucose | EC 2.3.1.91; dG'0 2.5 +/- 0.6 kcal/mol (eQuilibrator)
8. rxn15014 | 1-O-sinapoyl-beta-D-glucose:1-O-sinapoyl-beta-D-glucose 1-O-sinapoyltransferase | 2 1-O-Sinapoyl-beta-D-glucose <=> beta-D-Glucose + 1,2-Bis-O-sinapoyl-beta-D-glucoside | EC 2.3.1.103
9. rxn27204 | sinapate 1-glucosyltransferase | Sinapate + UDP-GLUCOSE <=> UDP + 1-O-Sinapoyl-beta-D-glucose | EC 2.4.1.120; dG'0 0.9 +/- 0.0 kcal/mol (openTECR)

Classes: Cinnamate Biosynthesis; Phenylpropanoid Derivative Biosynthesis; Secondary Metabolite Biosynthesis